malonyl-CoA reductase (malonate semialdehyde-forming)
EC 1.2.1.75
Class: Oxidoreductases > Acting on the aldehyde or oxo group of donors > With NAD+ or NADP+ as acceptor
Systematic name: malonate semialdehyde:NADP+ oxidoreductase (malonate semialdehyde-forming)
Also called: NADP-dependent malonyl CoA reductase; malonyl CoA reductase (NADP); malonyl CoA reductase (malonate semialdehyde-forming)

Reaction
  malonate semialdehyde + CoA + NADP+ = malonyl-CoA + NADPH + H+

Reactions in KEGG
  3-Oxopropanoate + CoA + NADP+ <=> Malonyl-CoA + NADPH + H+ (R00740)

Substrates
  malonate semialdehyde; CoA; NADP+

Products
  malonyl-CoA; NADPH; H+

Pathways
  Propanoate metabolism (map00640)
  Carbon fixation pathways in prokaryotes (map00720)
  Metabolic pathways (map01100)

Comment
  Requires Mg2+. Catalyses the reduction of malonyl-CoA to malonate semialdehyde, a key step in the 3-hydroxypropanoate and the 3-hydroxypropanoate/4-hydroxybutanoate cycles, autotrophic CO2 fixation pathways found in some green non-sulfur phototrophic bacteria and some thermoacidophilic archaea, respectively [1,2]. The enzyme from Sulfolobus tokodaii has been purified, and found to contain one RNA molecule per two subunits [3]. The enzyme from Chloroflexus aurantiacus is bifunctional, and also catalyses the next reaction in the pathway, EC 1.1.1.298 [3-hydroxypropionate dehydrogenase (NADP+)] [4].

Orthologs
  malonyl-CoA reductase / 3-hydroxypropionate dehydrogenase (NADP+) (mcr, K14468)
  malonyl-CoA/succinyl-CoA reductase (NADPH) (K15017)

History
  EC 1.2.1.75 created 2009

References
  Strauss G and Fuchs G. Enzymes of a novel autotrophic CO2 fixation pathway in the phototrophic bacterium Chloroflexus aurantiacus, the 3-hydroxypropionate cycle. Eur J Biochem 215:633-43 (1993) PMID:8354269
  Berg IA et al. A 3-hydroxypropionate/4-hydroxybutyrate autotrophic carbon dioxide assimilation pathway in Archaea. Science 318:1782-6 (2007) PMID:18079405
  Alber B et al. Malonyl-coenzyme A reductase in the modified 3-hydroxypropionate cycle for autotrophic carbon fixation in archaeal Metallosphaera and Sulfolobus spp. J Bacteriol 188:8551-9 (2006) PMID:17041055
  Hugler M et al. Malonyl-coenzyme A reductase from Chloroflexus aurantiacus, a key enzyme of the 3-hydroxypropionate cycle for autotrophic CO(2) fixation. J Bacteriol 184:2404-10 (2002) PMID:11948153
